Myrip (MGI:MGI:2384407)
Organism: Mus musculus
Type: Gene Ontology causal activity model

Annotated activities:
- Myrip has actin binding [PMID 12221080]
- Myrip acts causally upstream of or within vesicle transport along actin filament [PMID 11964381]
- Myrip has myosin binding [PMID 11964381]
- Myrip has protein binding; input Rab27a [PMID 12590134]
- Myrip has small GTPase binding [PMID 12221080]
Other statements:
- Myrip (located in actin cytoskeleton) [PMID 12221080]
- Myrip (located in synapse) [PMID 11964381]